Pathway figure: Molecular Targeting of the Most Functionally Complex Gene in Precision Oncology: p53
Paper: Molecular Targeting of the Most Functionally Complex Gene in Precision Oncology: p53. Douglas W. Brown, et al. Cancers (Basel). 2022 Nov;14(21):5176. PMC9654076, F3

Caption: Mechanisms of p53 transcriptional activation and potential effects of p53 loss. Schemes follow another format. (A) Regulation of p53 expression in normal cells. RAS signaling leads to the activation of NF-κB as well as c-Myc, both of which directly bind to the p53 promoter and facilitate its expression. NF-kB also binds to the c-Myc promoter and induces its expression. The p53 protein then regulates these pathways, by stimulating the production of BTG2 and miRNA-145, which inhibit RAS and c-Myc function, respectively. Additionally, p53 protein can directly bind to the c-Myc promoter and repress its transcription. (B) Proposed effect that p53 loss can have on p53 promoter activity. Loss of p53 function can result in persistent RAS signaling through NF-κB and c-Myc, both of which will directly bind to and stimulate the p53 promoter. In cells with constitutively active mutant RAS and/or c-Myc, this pathway may be active even in the absence of p53 mutation/silencing. Legend: Arrows represent activation pathways (purple for NF-κB, pink for c-Myc, black for RAS and p53, green for phosphorylation event by ERK) and hammers represent inhibition.
